2,4,5,2',4',5'-hexachlorobiphenyl (part 7 of 20)
Mus musculus, Comparative Toxicogenomics Database, MeSH C014024

- [2,4,4'-trichlorobiphenyl co-treated with 2,5,2',5'-tetrachlorobiphenyl co-treated with 2,4,5,2',5'-pentachlorobiphenyl co-treated with 2,2',3',4,4',5-hexachlorobiphenyl co-treated with 2,4,5,2',4',5'-hexachlorobiphenyl co-treated with PCB 180] results in decreased expression of ESYT3 mRNA (PMID 25510870)
- [2,4,4'-trichlorobiphenyl co-treated with 2,5,2',5'-tetrachlorobiphenyl co-treated with 2,4,5,2',5'-pentachlorobiphenyl co-treated with 2,2',3',4,4',5-hexachlorobiphenyl co-treated with 2,4,5,2',4',5'-hexachlorobiphenyl co-treated with PCB 180] results in decreased expression of ETNPPL mRNA (PMID 25510870)
- [2,4,4'-trichlorobiphenyl co-treated with 2,5,2',5'-tetrachlorobiphenyl co-treated with 2,4,5,2',5'-pentachlorobiphenyl co-treated with 2,2',3',4,4',5-hexachlorobiphenyl co-treated with 2,4,5,2',4',5'-hexachlorobiphenyl co-treated with PCB 180] results in decreased expression of ETV1 mRNA (PMID 25510870)
- [2,4,4'-trichlorobiphenyl co-treated with 2,5,2',5'-tetrachlorobiphenyl co-treated with 2,4,5,2',5'-pentachlorobiphenyl co-treated with 2,2',3',4,4',5-hexachlorobiphenyl co-treated with 2,4,5,2',4',5'-hexachlorobiphenyl co-treated with PCB 180] results in increased expression of EXO1 mRNA (PMID 25510870)
- [2,4,4'-trichlorobiphenyl co-treated with 2,5,2',5'-tetrachlorobiphenyl co-treated with 2,4,5,2',5'-pentachlorobiphenyl co-treated with 2,2',3',4,4',5-hexachlorobiphenyl co-treated with 2,4,5,2',4',5'-hexachlorobiphenyl co-treated with PCB 180] results in increased expression of EZH2 mRNA (PMID 25510870)
- [2,4,4'-trichlorobiphenyl co-treated with 2,5,2',5'-tetrachlorobiphenyl co-treated with 2,4,5,2',5'-pentachlorobiphenyl co-treated with 2,2',3',4,4',5-hexachlorobiphenyl co-treated with 2,4,5,2',4',5'-hexachlorobiphenyl co-treated with PCB 180] results in increased expression of F2R mRNA (PMID 25510870)
- 2,4,5,2',4',5'-hexachlorobiphenyl inhibits the reaction [Tetrachlorodibenzodioxin results in increased expression of FABP12 mRNA] (PMID 21851831)
- [Tetrachlorodibenzodioxin co-treated with 2,4,5,2',4',5'-hexachlorobiphenyl co-treated with Diethylhexyl Phthalate co-treated with bisphenol A] results in decreased expression of FABP12 mRNA (PMID 28433925)
- Tetrachlorodibenzodioxin inhibits the reaction [2,4,5,2',4',5'-hexachlorobiphenyl results in decreased expression of FABP12 mRNA] (PMID 21851831)
- [Dietary Sucrose co-treated with Dietary Fats co-treated with bisphenol A co-treated with Diethylhexyl Phthalate co-treated with Tetrachlorodibenzodioxin co-treated with 2,4,5,2',4',5'-hexachlorobiphenyl] results in increased expression of FABP4 mRNA (PMID 30722647)
- [2,4,4'-trichlorobiphenyl co-treated with 2,5,2',5'-tetrachlorobiphenyl co-treated with 2,4,5,2',5'-pentachlorobiphenyl co-treated with 2,2',3',4,4',5-hexachlorobiphenyl co-treated with 2,4,5,2',4',5'-hexachlorobiphenyl co-treated with PCB 180] results in decreased expression of FABP9 mRNA (PMID 25510870)
- [2,4,4'-trichlorobiphenyl co-treated with 2,5,2',5'-tetrachlorobiphenyl co-treated with 2,4,5,2',5'-pentachlorobiphenyl co-treated with 2,2',3',4,4',5-hexachlorobiphenyl co-treated with 2,4,5,2',4',5'-hexachlorobiphenyl co-treated with PCB 180] results in decreased expression of FAIM2 mRNA (PMID 25510870)
- [2,4,4'-trichlorobiphenyl co-treated with 2,5,2',5'-tetrachlorobiphenyl co-treated with 2,4,5,2',5'-pentachlorobiphenyl co-treated with 2,2',3',4,4',5-hexachlorobiphenyl co-treated with 2,4,5,2',4',5'-hexachlorobiphenyl co-treated with PCB 180] results in decreased expression of FAM13C mRNA (PMID 25510870)
- [2,4,4'-trichlorobiphenyl co-treated with 2,5,2',5'-tetrachlorobiphenyl co-treated with 2,4,5,2',5'-pentachlorobiphenyl co-treated with 2,2',3',4,4',5-hexachlorobiphenyl co-treated with 2,4,5,2',4',5'-hexachlorobiphenyl co-treated with PCB 180] results in decreased expression of FAM217B mRNA (PMID 25510870)
- [2,4,4'-trichlorobiphenyl co-treated with 2,5,2',5'-tetrachlorobiphenyl co-treated with 2,4,5,2',5'-pentachlorobiphenyl co-treated with 2,2',3',4,4',5-hexachlorobiphenyl co-treated with 2,4,5,2',4',5'-hexachlorobiphenyl co-treated with PCB 180] results in decreased expression of FAM43B mRNA (PMID 25510870)
- [2,4,4'-trichlorobiphenyl co-treated with 2,5,2',5'-tetrachlorobiphenyl co-treated with 2,4,5,2',5'-pentachlorobiphenyl co-treated with 2,2',3',4,4',5-hexachlorobiphenyl co-treated with 2,4,5,2',4',5'-hexachlorobiphenyl co-treated with PCB 180] results in increased expression of FAM53B mRNA (PMID 25510870)
- [2,4,4'-trichlorobiphenyl co-treated with 2,5,2',5'-tetrachlorobiphenyl co-treated with 2,4,5,2',5'-pentachlorobiphenyl co-treated with 2,2',3',4,4',5-hexachlorobiphenyl co-treated with 2,4,5,2',4',5'-hexachlorobiphenyl co-treated with PCB 180] results in increased expression of FANCA mRNA (PMID 25510870)
- [2,4,4'-trichlorobiphenyl co-treated with 2,5,2',5'-tetrachlorobiphenyl co-treated with 2,4,5,2',5'-pentachlorobiphenyl co-treated with 2,2',3',4,4',5-hexachlorobiphenyl co-treated with 2,4,5,2',4',5'-hexachlorobiphenyl co-treated with PCB 180] results in increased expression of FANCD2 mRNA (PMID 25510870)
- [2,4,4'-trichlorobiphenyl co-treated with 2,5,2',5'-tetrachlorobiphenyl co-treated with 2,4,5,2',5'-pentachlorobiphenyl co-treated with 2,2',3',4,4',5-hexachlorobiphenyl co-treated with 2,4,5,2',4',5'-hexachlorobiphenyl co-treated with PCB 180] results in increased expression of FANCI mRNA (PMID 25510870)
- [2,4,4'-trichlorobiphenyl co-treated with 2,5,2',5'-tetrachlorobiphenyl co-treated with 2,4,5,2',5'-pentachlorobiphenyl co-treated with 2,2',3',4,4',5-hexachlorobiphenyl co-treated with 2,4,5,2',4',5'-hexachlorobiphenyl co-treated with PCB 180] results in increased expression of FARSA mRNA (PMID 25510870)
- 2,4,5,2',4',5'-hexachlorobiphenyl promotes the reaction [Dietary Fats results in increased expression of FASN mRNA] (PMID 23618531)
- 2,4,5,2',4',5'-hexachlorobiphenyl promotes the reaction [Tetrachlorodibenzodioxin results in decreased expression of FASN mRNA] (PMID 21851831)
- Dietary Fats promotes the reaction [2,4,5,2',4',5'-hexachlorobiphenyl results in increased expression of FASN mRNA] (PMID 23618531)
- [Tetrachlorodibenzodioxin co-treated with 2,4,5,2',4',5'-hexachlorobiphenyl co-treated with Diethylhexyl Phthalate co-treated with bisphenol A] results in decreased expression of FASN mRNA (PMID 28433925)
- Tetrachlorodibenzodioxin promotes the reaction [2,4,5,2',4',5'-hexachlorobiphenyl results in decreased expression of FASN mRNA] (PMID 21851831)
- [2,4,4'-trichlorobiphenyl co-treated with 2,5,2',5'-tetrachlorobiphenyl co-treated with 2,4,5,2',5'-pentachlorobiphenyl co-treated with 2,2',3',4,4',5-hexachlorobiphenyl co-treated with 2,4,5,2',4',5'-hexachlorobiphenyl co-treated with PCB 180] results in increased expression of FASTKD2 mRNA (PMID 25510870)
- [2,4,4'-trichlorobiphenyl co-treated with 2,5,2',5'-tetrachlorobiphenyl co-treated with 2,4,5,2',5'-pentachlorobiphenyl co-treated with 2,2',3',4,4',5-hexachlorobiphenyl co-treated with 2,4,5,2',4',5'-hexachlorobiphenyl co-treated with PCB 180] results in decreased expression of FAT2 mRNA (PMID 25510870)
- [2,4,4'-trichlorobiphenyl co-treated with 2,5,2',5'-tetrachlorobiphenyl co-treated with 2,4,5,2',5'-pentachlorobiphenyl co-treated with 2,2',3',4,4',5-hexachlorobiphenyl co-treated with 2,4,5,2',4',5'-hexachlorobiphenyl co-treated with PCB 180] results in increased expression of FAT3 mRNA (PMID 25510870)
- [2,4,4'-trichlorobiphenyl co-treated with 2,5,2',5'-tetrachlorobiphenyl co-treated with 2,4,5,2',5'-pentachlorobiphenyl co-treated with 2,2',3',4,4',5-hexachlorobiphenyl co-treated with 2,4,5,2',4',5'-hexachlorobiphenyl co-treated with PCB 180] results in increased expression of FBXO5 mRNA (PMID 25510870)
- [2,4,4'-trichlorobiphenyl co-treated with 2,5,2',5'-tetrachlorobiphenyl co-treated with 2,4,5,2',5'-pentachlorobiphenyl co-treated with 2,2',3',4,4',5-hexachlorobiphenyl co-treated with 2,4,5,2',4',5'-hexachlorobiphenyl co-treated with PCB 180] results in increased expression of FCGR1 mRNA (PMID 25510870)
- 2,4,5,2',4',5'-hexachlorobiphenyl inhibits the reaction [Tetrachlorodibenzodioxin results in increased expression of FCGR1 mRNA] (PMID 21851831)
- [2,4,4'-trichlorobiphenyl co-treated with 2,5,2',5'-tetrachlorobiphenyl co-treated with 2,4,5,2',5'-pentachlorobiphenyl co-treated with 2,2',3',4,4',5-hexachlorobiphenyl co-treated with 2,4,5,2',4',5'-hexachlorobiphenyl co-treated with PCB 180] results in increased expression of FCRL5 mRNA (PMID 25510870)
- [Tetrachlorodibenzodioxin co-treated with 2,4,5,2',4',5'-hexachlorobiphenyl co-treated with Diethylhexyl Phthalate co-treated with bisphenol A] results in decreased expression of FDFT1 mRNA (PMID 28433925)
- [Tetrachlorodibenzodioxin co-treated with 2,4,5,2',4',5'-hexachlorobiphenyl co-treated with Diethylhexyl Phthalate co-treated with bisphenol A] results in decreased expression of FDPS mRNA (PMID 28433925)
- [NR1I2 protein affects the susceptibility to 2,4,5,2',4',5'-hexachlorobiphenyl] which affects the expression of FECH mRNA (PMID 32352317)
- [2,4,4'-trichlorobiphenyl co-treated with 2,5,2',5'-tetrachlorobiphenyl co-treated with 2,4,5,2',5'-pentachlorobiphenyl co-treated with 2,2',3',4,4',5-hexachlorobiphenyl co-treated with 2,4,5,2',4',5'-hexachlorobiphenyl co-treated with PCB 180] results in decreased expression of FER1L4 mRNA (PMID 25510870)
- [2,4,4'-trichlorobiphenyl co-treated with 2,5,2',5'-tetrachlorobiphenyl co-treated with 2,4,5,2',5'-pentachlorobiphenyl co-treated with 2,2',3',4,4',5-hexachlorobiphenyl co-treated with 2,4,5,2',4',5'-hexachlorobiphenyl co-treated with PCB 180] results in increased expression of FGD1 mRNA (PMID 25510870)
- [2,4,4'-trichlorobiphenyl co-treated with 2,5,2',5'-tetrachlorobiphenyl co-treated with 2,4,5,2',5'-pentachlorobiphenyl co-treated with 2,2',3',4,4',5-hexachlorobiphenyl co-treated with 2,4,5,2',4',5'-hexachlorobiphenyl co-treated with PCB 180] results in decreased expression of FGD4 mRNA (PMID 25510870)
- [2,4,4'-trichlorobiphenyl co-treated with 2,5,2',5'-tetrachlorobiphenyl co-treated with 2,4,5,2',5'-pentachlorobiphenyl co-treated with 2,2',3',4,4',5-hexachlorobiphenyl co-treated with 2,4,5,2',4',5'-hexachlorobiphenyl co-treated with PCB 180] results in decreased expression of FGF1 mRNA (PMID 25510870)
- [2,4,4'-trichlorobiphenyl co-treated with 2,5,2',5'-tetrachlorobiphenyl co-treated with 2,4,5,2',5'-pentachlorobiphenyl co-treated with 2,2',3',4,4',5-hexachlorobiphenyl co-treated with 2,4,5,2',4',5'-hexachlorobiphenyl co-treated with PCB 180] results in decreased expression of FGF12 mRNA (PMID 25510870)
- [2,4,4'-trichlorobiphenyl co-treated with 2,5,2',5'-tetrachlorobiphenyl co-treated with 2,4,5,2',5'-pentachlorobiphenyl co-treated with 2,2',3',4,4',5-hexachlorobiphenyl co-treated with 2,4,5,2',4',5'-hexachlorobiphenyl co-treated with PCB 180] results in decreased expression of FGF14 mRNA (PMID 25510870)
- [2,4,4'-trichlorobiphenyl co-treated with 2,5,2',5'-tetrachlorobiphenyl co-treated with 2,4,5,2',5'-pentachlorobiphenyl co-treated with 2,2',3',4,4',5-hexachlorobiphenyl co-treated with 2,4,5,2',4',5'-hexachlorobiphenyl co-treated with PCB 180] results in decreased expression of FGF21 mRNA (PMID 25510870)
- [2,4,4'-trichlorobiphenyl co-treated with 2,5,2',5'-tetrachlorobiphenyl co-treated with 2,4,5,2',5'-pentachlorobiphenyl co-treated with 2,2',3',4,4',5-hexachlorobiphenyl co-treated with 2,4,5,2',4',5'-hexachlorobiphenyl co-treated with PCB 180] results in increased expression of FGF3 mRNA (PMID 25510870)
- [2,4,4'-trichlorobiphenyl co-treated with 2,5,2',5'-tetrachlorobiphenyl co-treated with 2,4,5,2',5'-pentachlorobiphenyl co-treated with 2,2',3',4,4',5-hexachlorobiphenyl co-treated with 2,4,5,2',4',5'-hexachlorobiphenyl co-treated with PCB 180] results in decreased expression of FGF6 mRNA (PMID 25510870)
- [2,4,4'-trichlorobiphenyl co-treated with 2,5,2',5'-tetrachlorobiphenyl co-treated with 2,4,5,2',5'-pentachlorobiphenyl co-treated with 2,2',3',4,4',5-hexachlorobiphenyl co-treated with 2,4,5,2',4',5'-hexachlorobiphenyl co-treated with PCB 180] results in decreased expression of FGF7 mRNA (PMID 25510870)
- [Tetrachlorodibenzodioxin co-treated with 2,4,5,2',4',5'-hexachlorobiphenyl co-treated with Diethylhexyl Phthalate co-treated with bisphenol A] results in decreased expression of FGFR4 mRNA (PMID 28433925)
- [2,4,4'-trichlorobiphenyl co-treated with 2,5,2',5'-tetrachlorobiphenyl co-treated with 2,4,5,2',5'-pentachlorobiphenyl co-treated with 2,2',3',4,4',5-hexachlorobiphenyl co-treated with 2,4,5,2',4',5'-hexachlorobiphenyl co-treated with PCB 180] results in decreased expression of FGGY mRNA (PMID 25510870)
- [2,4,4'-trichlorobiphenyl co-treated with 2,5,2',5'-tetrachlorobiphenyl co-treated with 2,4,5,2',5'-pentachlorobiphenyl co-treated with 2,2',3',4,4',5-hexachlorobiphenyl co-treated with 2,4,5,2',4',5'-hexachlorobiphenyl co-treated with PCB 180] results in decreased expression of FHIP1A mRNA (PMID 25510870)
- [2,4,4'-trichlorobiphenyl co-treated with 2,5,2',5'-tetrachlorobiphenyl co-treated with 2,4,5,2',5'-pentachlorobiphenyl co-treated with 2,2',3',4,4',5-hexachlorobiphenyl co-treated with 2,4,5,2',4',5'-hexachlorobiphenyl co-treated with PCB 180] results in increased expression of FIGNL1 mRNA (PMID 25510870)
- [2,4,4'-trichlorobiphenyl co-treated with 2,5,2',5'-tetrachlorobiphenyl co-treated with 2,4,5,2',5'-pentachlorobiphenyl co-treated with 2,2',3',4,4',5-hexachlorobiphenyl co-treated with 2,4,5,2',4',5'-hexachlorobiphenyl co-treated with PCB 180] results in increased expression of FITM1 mRNA (PMID 25510870)
- [Tetrachlorodibenzodioxin co-treated with 2,4,5,2',4',5'-hexachlorobiphenyl co-treated with Diethylhexyl Phthalate co-treated with bisphenol A] results in increased expression of FITM2 mRNA (PMID 28433925)
- [2,4,4'-trichlorobiphenyl co-treated with 2,5,2',5'-tetrachlorobiphenyl co-treated with 2,4,5,2',5'-pentachlorobiphenyl co-treated with 2,2',3',4,4',5-hexachlorobiphenyl co-treated with 2,4,5,2',4',5'-hexachlorobiphenyl co-treated with PCB 180] results in decreased expression of FKBP1A mRNA (PMID 25510870)
- [2,4,4'-trichlorobiphenyl co-treated with 2,5,2',5'-tetrachlorobiphenyl co-treated with 2,4,5,2',5'-pentachlorobiphenyl co-treated with 2,2',3',4,4',5-hexachlorobiphenyl co-treated with 2,4,5,2',4',5'-hexachlorobiphenyl co-treated with PCB 180] results in increased expression of FLNA mRNA (PMID 25510870)
- [2,4,4'-trichlorobiphenyl co-treated with 2,5,2',5'-tetrachlorobiphenyl co-treated with 2,4,5,2',5'-pentachlorobiphenyl co-treated with 2,2',3',4,4',5-hexachlorobiphenyl co-treated with 2,4,5,2',4',5'-hexachlorobiphenyl co-treated with PCB 180] results in increased expression of FLT1 mRNA (PMID 25510870)
- [Tetrachlorodibenzodioxin co-treated with 2,4,5,2',4',5'-hexachlorobiphenyl co-treated with Diethylhexyl Phthalate co-treated with bisphenol A] results in increased expression of FMO2 mRNA (PMID 28433925)
- [Tetrachlorodibenzodioxin co-treated with 2,4,5,2',4',5'-hexachlorobiphenyl co-treated with Diethylhexyl Phthalate co-treated with bisphenol A] results in increased expression of FMO3 mRNA (PMID 28433925)
- [Tetrachlorodibenzodioxin co-treated with 2,4,5,2',4',5'-hexachlorobiphenyl co-treated with Diethylhexyl Phthalate co-treated with bisphenol A] results in increased expression of FMO5 mRNA (PMID 28433925)
- [2,4,4'-trichlorobiphenyl co-treated with 2,5,2',5'-tetrachlorobiphenyl co-treated with 2,4,5,2',5'-pentachlorobiphenyl co-treated with 2,2',3',4,4',5-hexachlorobiphenyl co-treated with 2,4,5,2',4',5'-hexachlorobiphenyl co-treated with PCB 180] results in increased expression of FN1 mRNA (PMID 25510870)
- [2,4,4'-trichlorobiphenyl co-treated with 2,5,2',5'-tetrachlorobiphenyl co-treated with 2,4,5,2',5'-pentachlorobiphenyl co-treated with 2,2',3',4,4',5-hexachlorobiphenyl co-treated with 2,4,5,2',4',5'-hexachlorobiphenyl co-treated with PCB 180] results in decreased expression of FNBP1 mRNA (PMID 25510870)
- [2,4,4'-trichlorobiphenyl co-treated with 2,5,2',5'-tetrachlorobiphenyl co-treated with 2,4,5,2',5'-pentachlorobiphenyl co-treated with 2,2',3',4,4',5-hexachlorobiphenyl co-treated with 2,4,5,2',4',5'-hexachlorobiphenyl co-treated with PCB 180] results in increased expression of FNBP1L mRNA (PMID 25510870)
- [2,4,4'-trichlorobiphenyl co-treated with 2,5,2',5'-tetrachlorobiphenyl co-treated with 2,4,5,2',5'-pentachlorobiphenyl co-treated with 2,2',3',4,4',5-hexachlorobiphenyl co-treated with 2,4,5,2',4',5'-hexachlorobiphenyl co-treated with PCB 180] results in increased expression of FNBP4 mRNA (PMID 25510870)
- [2,4,4'-trichlorobiphenyl co-treated with 2,5,2',5'-tetrachlorobiphenyl co-treated with 2,4,5,2',5'-pentachlorobiphenyl co-treated with 2,2',3',4,4',5-hexachlorobiphenyl co-treated with 2,4,5,2',4',5'-hexachlorobiphenyl co-treated with PCB 180] results in increased expression of FNDC1 mRNA (PMID 25510870)
- [2,4,4'-trichlorobiphenyl co-treated with 2,5,2',5'-tetrachlorobiphenyl co-treated with 2,4,5,2',5'-pentachlorobiphenyl co-treated with 2,2',3',4,4',5-hexachlorobiphenyl co-treated with 2,4,5,2',4',5'-hexachlorobiphenyl co-treated with PCB 180] results in decreased expression of FOLR1 mRNA (PMID 25510870)
- [2,4,4'-trichlorobiphenyl co-treated with 2,5,2',5'-tetrachlorobiphenyl co-treated with 2,4,5,2',5'-pentachlorobiphenyl co-treated with 2,2',3',4,4',5-hexachlorobiphenyl co-treated with 2,4,5,2',4',5'-hexachlorobiphenyl co-treated with PCB 180] results in decreased expression of FOXL2 mRNA (PMID 25510870)
- [2,4,4'-trichlorobiphenyl co-treated with 2,5,2',5'-tetrachlorobiphenyl co-treated with 2,4,5,2',5'-pentachlorobiphenyl co-treated with 2,2',3',4,4',5-hexachlorobiphenyl co-treated with 2,4,5,2',4',5'-hexachlorobiphenyl co-treated with PCB 180] results in increased expression of FOXM1 mRNA (PMID 25510870)
- [2,4,4'-trichlorobiphenyl co-treated with 2,5,2',5'-tetrachlorobiphenyl co-treated with 2,4,5,2',5'-pentachlorobiphenyl co-treated with 2,2',3',4,4',5-hexachlorobiphenyl co-treated with 2,4,5,2',4',5'-hexachlorobiphenyl co-treated with PCB 180] results in increased expression of FOXP1 mRNA (PMID 25510870)
- [2,4,4'-trichlorobiphenyl co-treated with 2,5,2',5'-tetrachlorobiphenyl co-treated with 2,4,5,2',5'-pentachlorobiphenyl co-treated with 2,2',3',4,4',5-hexachlorobiphenyl co-treated with 2,4,5,2',4',5'-hexachlorobiphenyl co-treated with PCB 180] results in increased expression of FOXP2 mRNA (PMID 25510870)
- [2,4,4'-trichlorobiphenyl co-treated with 2,5,2',5'-tetrachlorobiphenyl co-treated with 2,4,5,2',5'-pentachlorobiphenyl co-treated with 2,2',3',4,4',5-hexachlorobiphenyl co-treated with 2,4,5,2',4',5'-hexachlorobiphenyl co-treated with PCB 180] results in increased expression of FRMD4A mRNA (PMID 25510870)
- [2,4,4'-trichlorobiphenyl co-treated with 2,5,2',5'-tetrachlorobiphenyl co-treated with 2,4,5,2',5'-pentachlorobiphenyl co-treated with 2,2',3',4,4',5-hexachlorobiphenyl co-treated with 2,4,5,2',4',5'-hexachlorobiphenyl co-treated with PCB 180] results in increased expression of FRMPD3 mRNA (PMID 25510870)
- [2,4,4'-trichlorobiphenyl co-treated with 2,5,2',5'-tetrachlorobiphenyl co-treated with 2,4,5,2',5'-pentachlorobiphenyl co-treated with 2,2',3',4,4',5-hexachlorobiphenyl co-treated with 2,4,5,2',4',5'-hexachlorobiphenyl co-treated with PCB 180] results in decreased expression of FRMPD4 mRNA (PMID 25510870)
- [2,4,4'-trichlorobiphenyl co-treated with 2,5,2',5'-tetrachlorobiphenyl co-treated with 2,4,5,2',5'-pentachlorobiphenyl co-treated with 2,2',3',4,4',5-hexachlorobiphenyl co-treated with 2,4,5,2',4',5'-hexachlorobiphenyl co-treated with PCB 180] results in decreased expression of FRY mRNA (PMID 25510870)
- [2,4,4'-trichlorobiphenyl co-treated with 2,5,2',5'-tetrachlorobiphenyl co-treated with 2,4,5,2',5'-pentachlorobiphenyl co-treated with 2,2',3',4,4',5-hexachlorobiphenyl co-treated with 2,4,5,2',4',5'-hexachlorobiphenyl co-treated with PCB 180] results in increased expression of FRYL mRNA (PMID 25510870)
- [2,4,4'-trichlorobiphenyl co-treated with 2,5,2',5'-tetrachlorobiphenyl co-treated with 2,4,5,2',5'-pentachlorobiphenyl co-treated with 2,2',3',4,4',5-hexachlorobiphenyl co-treated with 2,4,5,2',4',5'-hexachlorobiphenyl co-treated with PCB 180] results in increased expression of FTSJ1 mRNA (PMID 25510870)
- [2,4,4'-trichlorobiphenyl co-treated with 2,5,2',5'-tetrachlorobiphenyl co-treated with 2,4,5,2',5'-pentachlorobiphenyl co-treated with 2,2',3',4,4',5-hexachlorobiphenyl co-treated with 2,4,5,2',4',5'-hexachlorobiphenyl co-treated with PCB 180] results in decreased expression of FUOM mRNA (PMID 25510870)
- [2,4,4'-trichlorobiphenyl co-treated with 2,5,2',5'-tetrachlorobiphenyl co-treated with 2,4,5,2',5'-pentachlorobiphenyl co-treated with 2,2',3',4,4',5-hexachlorobiphenyl co-treated with 2,4,5,2',4',5'-hexachlorobiphenyl co-treated with PCB 180] results in decreased expression of FUT7 mRNA (PMID 25510870)
- [2,4,4'-trichlorobiphenyl co-treated with 2,5,2',5'-tetrachlorobiphenyl co-treated with 2,4,5,2',5'-pentachlorobiphenyl co-treated with 2,2',3',4,4',5-hexachlorobiphenyl co-treated with 2,4,5,2',4',5'-hexachlorobiphenyl co-treated with PCB 180] results in decreased expression of FXYD1 mRNA (PMID 25510870)
- [2,4,4'-trichlorobiphenyl co-treated with 2,5,2',5'-tetrachlorobiphenyl co-treated with 2,4,5,2',5'-pentachlorobiphenyl co-treated with 2,2',3',4,4',5-hexachlorobiphenyl co-treated with 2,4,5,2',4',5'-hexachlorobiphenyl co-treated with PCB 180] results in increased expression of G2E3 mRNA (PMID 25510870)
- [2,4,4'-trichlorobiphenyl co-treated with 2,5,2',5'-tetrachlorobiphenyl co-treated with 2,4,5,2',5'-pentachlorobiphenyl co-treated with 2,2',3',4,4',5-hexachlorobiphenyl co-treated with 2,4,5,2',4',5'-hexachlorobiphenyl co-treated with PCB 180] results in decreased expression of GAA mRNA (PMID 25510870)
- [2,4,4'-trichlorobiphenyl co-treated with 2,5,2',5'-tetrachlorobiphenyl co-treated with 2,4,5,2',5'-pentachlorobiphenyl co-treated with 2,2',3',4,4',5-hexachlorobiphenyl co-treated with 2,4,5,2',4',5'-hexachlorobiphenyl co-treated with PCB 180] results in increased expression of GABPB1 mRNA (PMID 25510870)
- [2,4,4'-trichlorobiphenyl co-treated with 2,5,2',5'-tetrachlorobiphenyl co-treated with 2,4,5,2',5'-pentachlorobiphenyl co-treated with 2,2',3',4,4',5-hexachlorobiphenyl co-treated with 2,4,5,2',4',5'-hexachlorobiphenyl co-treated with PCB 180] results in decreased expression of GABRP mRNA (PMID 25510870)
- 2,4,5,2',4',5'-hexachlorobiphenyl inhibits the reaction [Tetrachlorodibenzodioxin results in decreased expression of GADD45A mRNA] (PMID 21851831)
- Tetrachlorodibenzodioxin inhibits the reaction [2,4,5,2',4',5'-hexachlorobiphenyl results in increased expression of GADD45A mRNA] (PMID 21851831)
- 2,4,5,2',4',5'-hexachlorobiphenyl promotes the reaction [Tetrachlorodibenzodioxin results in increased expression of GADD45B mRNA] (PMID 21851831)
- Tetrachlorodibenzodioxin promotes the reaction [2,4,5,2',4',5'-hexachlorobiphenyl results in increased expression of GADD45B mRNA] (PMID 21851831)
- [2,4,4'-trichlorobiphenyl co-treated with 2,5,2',5'-tetrachlorobiphenyl co-treated with 2,4,5,2',5'-pentachlorobiphenyl co-treated with 2,2',3',4,4',5-hexachlorobiphenyl co-treated with 2,4,5,2',4',5'-hexachlorobiphenyl co-treated with PCB 180] results in decreased expression of GADL1 mRNA (PMID 25510870)
- [2,4,4'-trichlorobiphenyl co-treated with 2,5,2',5'-tetrachlorobiphenyl co-treated with 2,4,5,2',5'-pentachlorobiphenyl co-treated with 2,2',3',4,4',5-hexachlorobiphenyl co-treated with 2,4,5,2',4',5'-hexachlorobiphenyl co-treated with PCB 180] results in decreased expression of GALNS mRNA (PMID 25510870)
- [2,4,4'-trichlorobiphenyl co-treated with 2,5,2',5'-tetrachlorobiphenyl co-treated with 2,4,5,2',5'-pentachlorobiphenyl co-treated with 2,2',3',4,4',5-hexachlorobiphenyl co-treated with 2,4,5,2',4',5'-hexachlorobiphenyl co-treated with PCB 180] results in decreased expression of GALNT15 mRNA (PMID 25510870)
- [2,4,4'-trichlorobiphenyl co-treated with 2,5,2',5'-tetrachlorobiphenyl co-treated with 2,4,5,2',5'-pentachlorobiphenyl co-treated with 2,2',3',4,4',5-hexachlorobiphenyl co-treated with 2,4,5,2',4',5'-hexachlorobiphenyl co-treated with PCB 180] results in decreased expression of GALNT17 mRNA (PMID 25510870)
- [2,4,4'-trichlorobiphenyl co-treated with 2,5,2',5'-tetrachlorobiphenyl co-treated with 2,4,5,2',5'-pentachlorobiphenyl co-treated with 2,2',3',4,4',5-hexachlorobiphenyl co-treated with 2,4,5,2',4',5'-hexachlorobiphenyl co-treated with PCB 180] results in decreased expression of GALNTL6 mRNA (PMID 25510870)
- [2,4,4'-trichlorobiphenyl co-treated with 2,5,2',5'-tetrachlorobiphenyl co-treated with 2,4,5,2',5'-pentachlorobiphenyl co-treated with 2,2',3',4,4',5-hexachlorobiphenyl co-treated with 2,4,5,2',4',5'-hexachlorobiphenyl co-treated with PCB 180] results in increased expression of GALR1 mRNA (PMID 25510870)
- [2,4,4'-trichlorobiphenyl co-treated with 2,5,2',5'-tetrachlorobiphenyl co-treated with 2,4,5,2',5'-pentachlorobiphenyl co-treated with 2,2',3',4,4',5-hexachlorobiphenyl co-treated with 2,4,5,2',4',5'-hexachlorobiphenyl co-treated with PCB 180] results in decreased expression of GAPDHS mRNA (PMID 25510870)
- [2,4,4'-trichlorobiphenyl co-treated with 2,5,2',5'-tetrachlorobiphenyl co-treated with 2,4,5,2',5'-pentachlorobiphenyl co-treated with 2,2',3',4,4',5-hexachlorobiphenyl co-treated with 2,4,5,2',4',5'-hexachlorobiphenyl co-treated with PCB 180] results in increased expression of GAR1 mRNA (PMID 25510870)
- [2,4,4'-trichlorobiphenyl co-treated with 2,5,2',5'-tetrachlorobiphenyl co-treated with 2,4,5,2',5'-pentachlorobiphenyl co-treated with 2,2',3',4,4',5-hexachlorobiphenyl co-treated with 2,4,5,2',4',5'-hexachlorobiphenyl co-treated with PCB 180] results in decreased expression of GARNL3 mRNA (PMID 25510870)
- 2,4,5,2',4',5'-hexachlorobiphenyl affects the reaction [NR1I2 protein affects the expression of GAS2 mRNA] (PMID 32352317)
- [2,4,4'-trichlorobiphenyl co-treated with 2,5,2',5'-tetrachlorobiphenyl co-treated with 2,4,5,2',5'-pentachlorobiphenyl co-treated with 2,2',3',4,4',5-hexachlorobiphenyl co-treated with 2,4,5,2',4',5'-hexachlorobiphenyl co-treated with PCB 180] results in decreased expression of GAS7 mRNA (PMID 25510870)
- [2,4,4'-trichlorobiphenyl co-treated with 2,5,2',5'-tetrachlorobiphenyl co-treated with 2,4,5,2',5'-pentachlorobiphenyl co-treated with 2,2',3',4,4',5-hexachlorobiphenyl co-treated with 2,4,5,2',4',5'-hexachlorobiphenyl co-treated with PCB 180] results in increased expression of GATA1 mRNA (PMID 25510870)
- [2,4,4'-trichlorobiphenyl co-treated with 2,5,2',5'-tetrachlorobiphenyl co-treated with 2,4,5,2',5'-pentachlorobiphenyl co-treated with 2,2',3',4,4',5-hexachlorobiphenyl co-treated with 2,4,5,2',4',5'-hexachlorobiphenyl co-treated with PCB 180] results in increased expression of GATA3 mRNA (PMID 25510870)
- [2,4,4'-trichlorobiphenyl co-treated with 2,5,2',5'-tetrachlorobiphenyl co-treated with 2,4,5,2',5'-pentachlorobiphenyl co-treated with 2,2',3',4,4',5-hexachlorobiphenyl co-treated with 2,4,5,2',4',5'-hexachlorobiphenyl co-treated with PCB 180] results in decreased expression of GATAD1 mRNA (PMID 25510870)
- [2,4,4'-trichlorobiphenyl co-treated with 2,5,2',5'-tetrachlorobiphenyl co-treated with 2,4,5,2',5'-pentachlorobiphenyl co-treated with 2,2',3',4,4',5-hexachlorobiphenyl co-treated with 2,4,5,2',4',5'-hexachlorobiphenyl co-treated with PCB 180] results in increased expression of GBP4 mRNA (PMID 25510870)
- [2,4,4'-trichlorobiphenyl co-treated with 2,5,2',5'-tetrachlorobiphenyl co-treated with 2,4,5,2',5'-pentachlorobiphenyl co-treated with 2,2',3',4,4',5-hexachlorobiphenyl co-treated with 2,4,5,2',4',5'-hexachlorobiphenyl co-treated with PCB 180] results in decreased expression of GBX1 mRNA (PMID 25510870)
- [2,4,4'-trichlorobiphenyl co-treated with 2,5,2',5'-tetrachlorobiphenyl co-treated with 2,4,5,2',5'-pentachlorobiphenyl co-treated with 2,2',3',4,4',5-hexachlorobiphenyl co-treated with 2,4,5,2',4',5'-hexachlorobiphenyl co-treated with PCB 180] results in increased expression of GDAP10 mRNA (PMID 25510870)
- [2,4,4'-trichlorobiphenyl co-treated with 2,5,2',5'-tetrachlorobiphenyl co-treated with 2,4,5,2',5'-pentachlorobiphenyl co-treated with 2,2',3',4,4',5-hexachlorobiphenyl co-treated with 2,4,5,2',4',5'-hexachlorobiphenyl co-treated with PCB 180] results in decreased expression of GDF6 mRNA (PMID 25510870)
- [2,4,4'-trichlorobiphenyl co-treated with 2,5,2',5'-tetrachlorobiphenyl co-treated with 2,4,5,2',5'-pentachlorobiphenyl co-treated with 2,2',3',4,4',5-hexachlorobiphenyl co-treated with 2,4,5,2',4',5'-hexachlorobiphenyl co-treated with PCB 180] results in increased expression of GDPD5 mRNA (PMID 25510870)
- [2,4,4'-trichlorobiphenyl co-treated with 2,5,2',5'-tetrachlorobiphenyl co-treated with 2,4,5,2',5'-pentachlorobiphenyl co-treated with 2,2',3',4,4',5-hexachlorobiphenyl co-treated with 2,4,5,2',4',5'-hexachlorobiphenyl co-treated with PCB 180] results in increased expression of GDPGP1 mRNA (PMID 25510870)
- [2,4,4'-trichlorobiphenyl co-treated with 2,5,2',5'-tetrachlorobiphenyl co-treated with 2,4,5,2',5'-pentachlorobiphenyl co-treated with 2,2',3',4,4',5-hexachlorobiphenyl co-treated with 2,4,5,2',4',5'-hexachlorobiphenyl co-treated with PCB 180] results in increased expression of GEMIN6 mRNA (PMID 25510870)
- [2,4,4'-trichlorobiphenyl co-treated with 2,5,2',5'-tetrachlorobiphenyl co-treated with 2,4,5,2',5'-pentachlorobiphenyl co-treated with 2,2',3',4,4',5-hexachlorobiphenyl co-treated with 2,4,5,2',4',5'-hexachlorobiphenyl co-treated with PCB 180] results in decreased expression of GFOD1 mRNA (PMID 25510870)
- [2,4,4'-trichlorobiphenyl co-treated with 2,5,2',5'-tetrachlorobiphenyl co-treated with 2,4,5,2',5'-pentachlorobiphenyl co-treated with 2,2',3',4,4',5-hexachlorobiphenyl co-treated with 2,4,5,2',4',5'-hexachlorobiphenyl co-treated with PCB 180] results in increased expression of GFRA2 mRNA (PMID 25510870)
